Genkwanin
KEGG compound C10046
Also called: Apigenin 7-methyl ether

[Properties]
Formula: C16H12O5
Exact mass: 284.0685
Mol weight: 284.26

[Classification]
Lipids > PK  Polyketides > PK12 Flavonoids > PK1211 Flavones and Flavonols
Phytochemical compounds > Flavonoids > Flavonoids > Flavones

[Cross-references]
CAS: 437-64-9
PubChem: 12232
ChEBI: 75718
LIPIDMAPS: LMPK12111018
KNApSAcK: C00001043
J-GLOBAL: J61.256A
